# bluR regulon

Organism: Escherichia coli K-12 MG1655
Source: CoryneRegNet 7

Repressed targets (4):
Operon starting at b1164
  - ymgA (b1165), putative two-component system connector protein YmgA: experimental (RegulonDB)
  - ariR (b1166), putative two-component system connector protein AriR: experimental (RegulonDB)
  - ymgC (b1167), protein YmgC: experimental (RegulonDB)
  - ycgZ (b1164), putative two-component system connector protein YcgZ: site CTGTACACATATTTCGTACA, experimental (RegulonDB)

Regulator gene: b1162, DNA-binding transcriptional repressor BluR
